A compound

Properties:
Formula: C5H6O5R2

Reactions:
Phosphatidylcholine + H2O <=> this compound + Choline phosphate (R01312, EC 3.1.4.3)
CDP-choline + this compound <=> CMP + Phosphatidylcholine (R01321, EC 2.7.8.2)
Phosphatidylglycerol + H2O <=> this compound + sn-Glycerol 3-phosphate (R02027, EC 3.1.4.3, 3.1.4.-)
Phosphatidylethanolamine + H2O <=> this compound + Ethanolamine phosphate (R02052, EC 3.1.4.3, 3.1.4.62)
CDP-ethanolamine + this compound <=> CMP + Phosphatidylethanolamine (R02057, EC 2.7.8.1)
Phosphatidate + H2O <=> this compound + Orthophosphate (R02239, EC 3.1.3.4, 3.1.3.81)
ATP + this compound <=> ADP + Phosphatidate (R02240, EC 2.7.1.107)
Triacylglycerol + H2O <=> this compound + Fatty acid (R02250, EC 3.1.1.3)
Triacylglycerol + CoA <=> this compound + Acyl-CoA (R02251, EC 2.3.1.20)
this compound + H2O <=> 1-Acylglycerol + Fatty acid (R02687, EC 3.1.1.3)
this compound + H2O <=> 2-Acylglycerol + Fatty acid (R02688, EC 3.1.1.3)
UDP-glucose + this compound <=> UDP + 3-D-Glucosyl-1,2-diacylglycerol (R02689, EC 2.4.1.315, 2.4.1.336)
UDP-alpha-D-galactose + this compound <=> UDP + 1,2-Diacyl-3-beta-D-galactosyl-sn-glycerol (R02691, EC 2.4.1.46)
this compound + Cholesterol <=> 1-Acylglycerol + Cholesterol ester (R02692, EC 2.3.1.73)
this compound + Sterol <=> 1-Acylglycerol + Steryl ester (R02693, EC 2.3.1.73)
2,3-Dehydroacyl-CoA + this compound <=> CoA + Triacylglycerol (R02694, EC 2.3.1.20)
1-Phosphatidyl-D-myo-inositol + H2O <=> Inositol 1-phosphate + this compound (R03332, EC 3.1.4.11, 3.1.4.3)
1-Phosphatidyl-D-myo-inositol <=> D-myo-Inositol 1,2-cyclic phosphate + this compound (R03364, EC 4.6.1.13)
1-Phosphatidyl-D-myo-inositol 4,5-bisphosphate + H2O <=> D-myo-Inositol 1,4,5-trisphosphate + this compound (R03435, EC 3.1.4.11)
Acyl-CoA + 1-Acylglycerol <=> CoA + this compound (R03755, EC 2.3.1.22)
2,3-Dehydroacyl-CoA + 1-Acylglycerol <=> CoA + this compound (R03756, EC 2.3.1.22)
2,3-Dehydroacyl-CoA + 2-Acylglycerol <=> CoA + this compound (R03838, EC 2.3.1.22)
2 1,2-Diacyl-3-beta-D-galactosyl-sn-glycerol <=> 1,2-Diacyl-3-O-[beta-D-galactosyl-(1->6)-beta-D-galactosyl]-sn-glycerol + this compound (R04472, EC 2.4.1.184)
Phosphatidylglycerol + Membrane-derived-oligosaccharide D-glucose <=> this compound + Membrane-derived-oligosaccharide 6-(glycerophospho)-D-glucose (R04511, EC 2.7.8.20)
CMP-2-aminoethylphosphonate + this compound <=> CMP + Diacylglyceryl-2-aminoethylphosphonate (R04920, EC 2.7.8.1)
CMP-N-trimethyl-2-aminoethylphosphonate + this compound <=> CMP + Diacylglyceryl-N-trimethyl-2-aminoethylphosphonate (R04922, EC 2.7.8.2)
Phosphatidylglycerol + Diglucosyldiacylglycerol <=> this compound + Glycerophosphoglycoglycerolipid (R05081, EC 2.7.8.20)
Phospholipid + this compound <=> Lysophospholipid + Triacylglycerol (R05333, EC 2.3.1.158)
Phosphatidylethanolamine + G00140 <=> this compound + G00141 (R05923, EC 2.7.-.-)
Phosphatidylethanolamine + G00141 <=> this compound + G00151 (R05924, EC 2.7.-.-)
UDP-6-sulfoquinovose + this compound <=> Sulfoquinovosyldiacylglycerol + UDP (R06867)
6-(alpha-D-Glucosaminyl)-1-phosphatidyl-1D-myo-inositol <=> 6-(alpha-D-Glucosaminyl)-1D-myo-inositol 1,2-cyclic phosphate + this compound (R07635, EC 4.6.1.14)
Phosphatidylethanolamine + G00149 <=> this compound + G13044 (R08107, EC 2.7.-.-)
N-Acylsphingosine + Phosphatidylcholine <=> Sphingomyelin + this compound (R08969, EC 2.7.8.27)
this compound + S-Adenosyl-L-methionine <=> Diacylglycerylhomoserine + 5'-Methylthioadenosine (R09072)
CTP + this compound <=> CDP + Phosphatidate (R09944, EC 2.7.1.174)
Phosphatidylglycerol + alpha-Kojibiosyldiacylglycerol <=> this compound + Glycerophosphoglycoglycerolipid (R10849, EC 2.7.8.20)
UDP-glucose + this compound <=> UDP + 1,2-Diacyl-3-alpha-D-glucosyl-sn-glycerol (R10850, EC 2.4.1.337)
1-Phosphatidyl-1D-myo-inositol 4-phosphate + H2O <=> 1D-myo-Inositol 1,4-bisphosphate + this compound (R10952, EC 3.1.4.11)
Phosphatidylethanolamine + KDO2-lipid A <=> this compound + PEtN-KDO2-lipid A (R11204, EC 2.7.8.42)
Phosphatidylethanolamine + KDO2-lipid IVA <=> this compound + PEtN-KDO2-lipid IV(A) (R11205, EC 2.7.8.42)
Sulfoquinovosyldiacylglycerol + H2O <=> 6-Sulfo-alpha-D-quinovose + this compound (R11543, EC 3.2.1.199)
G13128 + Phosphatidylethanolamine <=> G00148 + this compound (R12351, EC 2.7.-.-)
Phosphatidylethanolamine + G13044 <=> this compound + G13152 (R12702, EC 2.7.-.-)
Phosphatidylglycerol + GalGlc-DAG <=> this compound + GroP-Gal-Glc-DAG (R12810)
n Phosphatidylglycerol + GroP-Gal-Glc-DAG <=> n 1,2-Diacyl-sn-glycerol + Polyglycerolphosphate lipoteichoic acid (R12813)
UDP-D-glucose + this compound <=> UDP + beta-Glc-DAG (R12898, EC 2.4.1.315)
Phosphatidylglycerol + Glc2-DAG <=> this compound + GroP-Glc2DAG (R12900, EC 2.7.8.20)
n Phosphatidylglycerol + GroP-Glc2DAG <=> n 1,2-Diacyl-sn-glycerol + Polyglycerolphosphate lipoteichoic acid (R12901)
UDP-D-glucose + this compound <=> UDP + alpha-Glc-DAG (R12902, EC 2.4.1.337)
Phosphatidylethanolamine + N-Acylsphingosine <=> Ceramide phosphoethanolamine + this compound (R13541, EC 2.7.8.48)

Pathways:
Teichoic acid biosynthesis (map00552)
Glycerolipid metabolism (map00561)
Inositol phosphate metabolism (map00562)
Glycerophospholipid metabolism (map00564)
Metabolic pathways (map01100)
Biosynthesis of secondary metabolites (map01110)
Phosphatidylinositol signaling system (map04070)
Long-term depression (map04730)

Modules:
Triacylglycerol biosynthesis (M00089)
Acylglycerol degradation (M00098)
Sulfoquinovosyldiacylglycerol (SQDG) biosynthesis, glucose-1P => SQDG (M01048)

Classification:
Compounds with biological roles > Lipids > Fats > Acylglycerols
Lipids > GL  Glycerolipids > GL02 Diradylglycerols > GL0201 Diacylglycerols

Name of this compound: 1,2-Diacyl-sn-glycerol
KEGG compound C00641
Also called: 1,2-Diacylglycerol; L-1,2-Diacylglycerol

Comment:
Generic compound in reaction hierarchy

Cross-references:
PubChem: 3914
ChEBI: 17815
